Organism: Culex quinquefasciatus (Southern house mosquito) (Culex pungens)

Sub-pathway: AMP from IMP
Step 1 of 2: Adenylosuccinate synthetase, gene CPIJ003725, UniProt B0W9B4, EC 6.3.4.4
  IMP + L-aspartate + GTP = N(6)-(1,2-dicarboxyethyl)-AMP + GDP + phosphate + 2 H(+) [RHEA:15753]
  Cofactors: Mg(2+)
  Location: Cytoplasm
  Function: Plays an important role in the de novo pathway and in the salvage pathway of purine nucleotide biosynthesis. Catalyzes the first committed step in the biosynthesis of AMP from IMP (By similarity).
  Evidence for the pathway: by sequence model

Pathway: AMP biosynthesis via de novo pathway (purine metabolism) in Culex quinquefasciatus (Southern house mosquito) (Culex pungens).
